Reaction: Feruloyl-CoA + Shikimate <-> Coenzyme A + Feruloyl shikimate (SABIO-RK)

Oryza sativa: Acyltransferases (EC 2.3.1), HCT4 (Q5SMM6). Source: Characterization of hydroxycinnamoyltransferase from rice and its application for biological synthesis of hydroxycinnamoyl glycerols (PMID 22285622).
  - Feruloyl-CoA + Shikimate => Coenzyme A + Feruloyl shikimate; recombinant; pH 7.5, 37 °C; Km(Shikimate) 0.0001558 ± 2.12e-05 M, concentration(Shikimate) 1e-05 to 0.0005 M, concentration(unknown compound) 0.25 mg/ml, kcat 0.032 ± 0.011 s^-1, concentration(Feruloyl-CoA) 0.0002 M, kcat/Km(Shikimate) 2.1e+04 M^-1 s^-1